K 7174
Homo sapiens, Comparative Toxicogenomics Database, MeSH C410337

K 7174 results in increased expression of mRNA:
- ABCB1, ABCC2, ABCC3, ABCD4, ABHD18, ABHD3, ABRAXAS2, ABTB3, ACBD3, ACSL1, ACTR10, ACTR3, ACVR1, ACYP1, ACYP2, ADAM9, ADM, ADORA2B, AFDN, AFF1, AFTPH, AGAP3, AGFG1, AHI1, AHSA2P, AKAP8L, AKAP9, AKR1B10, AKR1C2, AKTIP, ALG2, AMMECR1L, ANKRA2, ANKRD10, ANKRD11, ANKRD12, ANKRD26, ANXA7, AP1AR, AP1G1, AP3D1, APLP2, ARF4, ARFGAP1, ARFGAP3, ARFGEF1, ARGLU1, ARHGAP17, ARHGAP27, ARL1, ARL13B, ARL5B, ARL6IP6, ARL8B, ARMCX3, ARRB2, ASAH1, ASAP1, ASAP2, ASF1A, ASNS, ASXL2, ATAD1, ATF2, ATF4, ATF6, ATG12, ATG14, ATL2, ATP2B1, ATP6V1C1, ATP6V1G1, ATP6V1H, ATXN2L, AZIN1, B4GALT3, B4GALT5, B4GAT1, BACH1, BAIAP2L1, BBC3, BCAR1, BCAR3, BCAT1, BCL2L1, BCL2L2, BCL6, BIRC2, BIRC6, BLVRB, BNIP2, BOD1, BRAP, BRD2, BSDC1, BTAF1, BTG1, RPF1, C18orf32, C1GALT1, TSLIG2, C6orf62, CAB39, CACNA2D4, CALCOCO2, CALU, CAMLG, CAP2, CARD19, CARS1, CBL, CBS, CBX6, CCAR1, CCDC107, CCDC174, CCDC47, CCDC50, CCDC59, CCDC82, CCDC88A, CCDC92, CCL20, CCNI, CCNL1, CCNL2, CCNQ, CCNT2, CCNYL1, CCPG1, CCSER2, CD151, CD164, CD2AP, CD55, CD58, CD63, CD79A, CDC37L1, CDC42EP2, CDK7, CDKN1A, CDKN2AIP, CDR2, CDS2, CDV3, CDYL, CEBPB, CEBPG, CENATAC (PMID 24086573)
- CENPE, CEP104, CEP170B, CEP350, CEP55, CEP57, CEP76, CEP95, CERS5, CERT1, CES1, CFAP36, CGGBP1, CGRRF1, CHD1, CHD9, CHIC2, CHKB, CHMP1B, CHMP2B, CHMP4C, CHMP7, CHSY1, CHTOP, CIRBP, CLCN3, CLCN6, CLDN12, CLDND1, CLGN, CLIC1, CLIC4, CLK1, CLK3, CLK4, CMTM3, CMTM8, CNIH1, CNIH2, CNNM4, COA8, COBL, COG3, COG6, COL16A1, COPA, COPB1, COPS2, COQ10B, CPAP, CPNE8, CRBN, CREB3, CREBL2, CREBZF, CRELD1, CRIPT, CSNK1A1, CSNK1E, CSNK2A2, CSTA, CTDSP2, CTH, CTNNA1, CTNS, CTSB, CTSL, CUL3, CUL7, CYB5R1, CYTH1, DAAM1, DAPK3, DCAF5, DCP1A, DCTN6, DDIT3, DDIT4, DDX42, DDX5, DDX50, DDX59, DEF8, DEGS1, DELE1, DENND10, DENND5A, DERL1, DESI1, DHRS3, DHX36, DIPK2A, DIS3, DLG5, DMAC2L, DMTF1, DNAAF9, DNAJB1, DNAJB4, DNAJB6, DNAJB9, DNAJC10, DNAJC12, DNAJC21, DNAJC25, DNTTIP2, DPH7, DSG2, DSP, DUSP1, DUSP11, DUSP6, DVL1, DYM, DYNC1I2, DYNC1LI1, DYNLT1, EHBP1, EID2, EIF1, EIF2S3, EIF3M, EIF3A, EIF4A2, EIF4G3, EIF5, ELL2, ELMOD2, ELOVL5, ELOVL7, ELP2, ENPP1, ENSA, ENTPD4, EPAS1, EPB41L5, EPHA2, EPS15, ERICH1, ERRFI1, ESF1, ESYT1, ESYT2, ETFRF1, ETNK1, ETS2, EVI5, EXOC1, EXOC6, EXT1 (PMID 24086573)
- FADS3, FAF2, FAM107B, FAM114A1, SIRAL2, FAM133B, FAM174A, FAM199X, FAM3C, FAM50A, FAM53C, FAM91A1, FBXL4, FBXO11, FBXO25, FBXO30, FBXO34, FBXO38, FBXO42, FBXO8, FBXW11, FEM1A, FEZ2, FIZ1, FLII, FLNB, FLVCR2, FMR1, FNBP1L, FNBP4, FNDC3A, FNDC4, FNTA, FOXK2, FOXN3, FRA10AC1, FST, FTHL17, FUCA1, FXR1, FZD5, G6PD, GADD45A, GADD45B, GARS1, GATAD1, GBE1, GCC1, GCC2, GCKR, GCLC, GCLM, GCNT3, GDF15, GFPT1, GGNBP2, GHITM, GINM1, GK, GLA, GLG1, GLRX, GLRX2, GLTP, GLTPP1, GNA13, GNL2, GNPTG, GOLGA3, GOLGA4, GOLGA5, GOLGA8B, GOLIM4, GOLT1A, GOLT1B, GOPC, GOT1, GPAT4, GPBP1, GPBP1L1, GPRC5C, GRAMD1A, GRPEL2, GSDME, GSR, GTF2F2, GTF2H1, GTF2IRD1, GTPBP2, GTPBP8, GZF1, H1-0, H1-10, H1-2, H2BC15, HABP4, HAPSTR1, HAUS2, HAUS3, HEATR5B, HEATR6, HERC4, HERPUD1, HES4, HEXB, HEXIM1, HGS, HKDC1, HLA-E, HMGCL, HMGN4, HP1BP3, HPCAL1, HPD, HSCB, HSD17B11, HSDL1, HSPA13, HSPA8, HYCC2, IBTK, ICAM1, IER3, IFNAR2, IFNGR2, IFRD1, IFT20, IFT74, IFT88, IGBP1, IGF2R, IGFBP1, IL32, IL6R, IL6ST, ILK, IMPA1, INHBE, INO80C, INPP1, INTS10, INTS7, IQCB1, IQGAP1, IREB2, IRF1, IRF2BP2, ISCU, ISG20, ITGA2 (PMID 24086573)
- ITGAV, ITPKC, ITPRIPL2, ITSN1, JAG1, JAK1, JMJD1C, JOSD1, JRKL, JUN, KBTBD2, KCMF1, KDELR3, KDM3A, KDM4A, KDM6A, KDSR, KEAP1, KHDC4, KIAA1143, KIF21A, KIF2A, KIFAP3, KIFBP, KIFC2, KLC1, KLF6, KLHL5, KRABD4, KRAS, KRIT1, KRT23, KRT71, KTN1, KYNU, L3MBTL1, LAMB1, LAMP2, LARP1B, LARP4, LCN2, LCOR, LDLR, LETMD1, LGALS1, LGALS3, LMBRD1, LMO4, LNX2, LONRF1, LONRF3, LPCAT1, LPIN2, LRIF1, LRP11, LRP8, LRRC41, LRRC8A, LRRFIP1, LRRFIP2, LTAP1, LTBR, LTN1, MAFF, MAN2A1, MANBA, MAP1LC3B, MAP1LC3B2, MAP2K4, MAP3K7, MAP4K3, MAP7D1, MAPK13, MAPK6, MAPKAPK5, MARCHF6, MARCHF8, MARK3, MARS1, MAX, MBD1, MBD4, MBNL2, MCL1, MDM2, MEAF6, MED10, MED19, MED8, MED9, MEPCE, MET, METTL22, METTL23, MEX3C, MFN1, MFSD11, MFSD12, MGAT4B, MGST1, MIA2, MIB2, MICU2, MIDN, MIER1, MINDY3, MKLN1, MKRN1, MKRN2, MMGT1, MOCOS, MORC2, MRPS35, MSANTD2, MSANTD3, MTARC2, MTERF3, MTHFD1L, MTHFD2, MTRF1L, MUS81, MXRA7, MYADM, MYL12A, MZT1, NAA35, NAGK, NAGS, NAMPT, NAPG, NAT9, NAXD, NBAS, NBPF3, NBR1, NCK1, MT-ND6, NDFIP2, NDUFAF7, NEDD4, NEDD4L, NEU1, NF1, NFAT5, NFE2L2, NFIL3, NGLY1, NGRN, NINL, NKAP (PMID 24086573)
- NLN, NMD3, NME7, NOL3, NPC1, NPDC1, NPHP3, NR0B2, NR1H2, NR3C1, NRBF2, NSA2, NSRP1, NT5DC3, NUB1, NUCB2, NUP58, NUPR1, NXF1, OFD1, OGA, OGT, OLA1, OPTN, OR10H4, ORMDL1, OSBP, OSBPL10, OSBPL2, OSER1, OSGIN1, OSTM1, OTUD4, P2RX4, PALS2, PANX1, PARD3, PAWR, PCCA, PCID2, PCNX1, PCNX4, PDE8A, PDPK1, PDXDC1, PEDS1-UBE2V1, PELI1, PF4V1, PGAP6, PGD, PGM3, PHC2, PHF14, PHF3, PHLDB3, PHYKPL, PICALM, PIGL, PIK3C3, PIK3CD, PIKFYVE, PILRB, PIM1, PIM3, PJA2, PLAA, PLD3, PLK3, PNISR, PNMA1, PNRC2, POLD4, POLR3C, POLR3D, POLR3E, PPFIA1, PPIL4, PPM1B, PPP1R12C, PPP1R2, PPP1R21, PPP1R35, PPP2CB, PPP2R2A, PPP2R3C, PPP2R5A, PPP2R5E, PPP4R2, PRAF2, PREPL, PRKAG1, PRKCZ, PRKRA, PRNP, PRPF18, PRPF38B, PRRC2B, PSAP, PTGR1, PTPN12, PTPN2, PTPRH, PURA, PUS3, PWWP3A, PYGB, QSOX2, R3HDM2, RAB10, RAB2A, RAB21, RAB2B, RAB33B, RAB3GAP2, RAB3IP, RAB43, RAB6A, RAB9A, RABEP1, RABGEF1, RABGGTB, RAD17, RALA, RALB, RANBP9, RAP2A, RAP2B, RASSF1, RB1CC1, RBCK1, RBL2, RBM15, RBM28, RBM6, RBM7, RCL1, RCN1, RDH10, RDH11, REEP3, RETSAT, RHOB, RHOBTB3, RHOC, RHOF, RHPN2, RIOK1, RIOK3, RIPK2, RMC1 (PMID 24086573)
- RMND5A, RMP64, RND1, RNF103, RNF11, RNF111, RNF115, RNF13, RNF139, RNF14, RNF141, RNF145, RNF146, RNF19A, RNF213, RNF24, RNF41, RNF6, RNFT1, RNMT, RNPC3, ROCK1, ROCK2, RPL10, RPP40, RPRD1A, RPS6KB1, RPS6KC1, RRAGC, RRAS2, RRP12, RSRP1, RTN3, RUSF1, RXRB, S100A10, S100A13, S100A6, S100P, SACS, SAP30L, SARAF, SARS1, SAT1, SAT2, SBNO1, SC5D, SCARB2, SCFD1, SCN5A, SDAD1, SDC4, SDCBP, SEC14L1, SEC16A, SEC22B, SEC23IP, SEC24A, SEC24B, SEC24D, SENP6, SEPTIN10, SERINC1, SERINC3, SERPINB1, SERPINB6, SERPINE1, SERTAD2, SESN2, SESTD1, SFN, SGF29, SGK3, SGSH, SH3GLB1, SIAH1, SKAP2, SLC12A4, SLC12A7, SLC17A5, SLC19A2, SLC1A4, SLC1A5, SLC20A1, SLC25A16, SLC25A36, SLC25A37, SLC25A38, SLC25A5, SLC26A11, SLC2A6, SLC33A1, SLC35A5, SLC35E1, SLC38A1, SLC38A2, SLC38A7, SLC39A9, SLC3A2, SLC66A1, SLC67A1, SLC7A1, SLC7A11, SLC7A2, SLC7A6OS, SLC9D1, SLTM, SMAD4, SMC6, SMIM14, SNAPC3, SNHG32, SNTB1, SNW1, SNX14, SNX24, SOD2, SOS1, SPAG7, SPAST, SPATS2, SPG11, SPRY4, SPSB3, SPTAN1, SPTBN1, SQSTM1, SRP54, SRSF11, SRXN1, ST3GAL5, STAG3L4, STAT3, STRIP1, STX12, STX16, STX2, STX7, STXBP3, SUGT1, SUMF2, SUN1, SUPT3H, SUSD1, SVIL, SYF2, SYNJ2, SYS1, TAB2, TALDO1 (PMID 24086573)
- TANGO2, TANK, TARS1, TATDN1, TAX1BP1, TBC1D15, TBC1D20, TBC1D8, TCAF1, TCEA1, TCEA1P2, TCF25, TCP10L, TDRD7, TEAD3, TES, TFE3, TGFBI, TGIF1, THG1L, TIMP1, TIPRL, TJP1, TLE1, TLK2, TM4SF1, TMEM106B, TMEM127, TMEM131, TMEM167B, TMEM181, TMEM192, TMEM263, CDC50A, TMEM39A, TMEM42, TMEM59, TMEM87A, TMSB10, TNFAIP1, TNFAIP8, TNFRSF10A, TNFRSF10B, TNFRSF10D, TNFRSF12A, TNFRSF1A, TNRC6C, TOM1, TOM1L1, TOPORS, TOR4A, TPD52L2, TRAPPC13, TRAPPC6B, TRAPPC8, TRIB1, TRIB3, TRIM44, TRIM52, TRIM8, TRIP12, TRIP4, TRNP1, TRPM7, TRPV2, TRUB2, TSG101, TTC14, TTC19, TTC9C, TTLL3, TTLL4, TUBB2A, TUBB3, TUBE1, TULP3, TVP23C, TXLNGY, TXN, TXNDC9, TXNRD1, UACA, UBA2, UBALD2, UBE2D1, UBE2D3, UBE2H, UBE2Q1, UBE3A, UBLCP1, UBXN4, UBXN2A, UFL1, UFM1, UIMC1, UNKL, UPF3A, USP1, USP3, USP31, USP47, USP8, UXS1, VANGL1, VEGFA, VEZT, VMA12, VMP1, VPS13A, VPS37A, VPS4B, WAPL, WASHC4, WASL, WBP2, WDR11, WDR13, WDR26, WDSUB1, WEE1, WHAMM, WHR1, WIPI1, WSB1, WTAP, XPNPEP1, XPOT, YES1, YIPF4, YIPF5, YJU2B, YME1L1, YPEL5, YRDC, YTHDC1, ZBTB17, ZBTB20, ZBTB38, ZBTB43, ZC3H11A, ZC3H14, ZC3H15, ZC3H8, ZCCHC8, ZDHHC17, ZDHHC18, ZDHHC9, ZFAND1, ZFAND2A, ZFAND2B (PMID 24086573)
- ZFAND3, ZFAND5, ZFAND6, ZFR, ZFYVE16, ZMYM5, ZNF12, ZNF143, ZNF146, ZNF263, ZNF266, ZNF274, ZNF277, ZNF33A, ZNF37A, ZNF410, ZNF451, ZNF529, ZNF561, ZNF581, ZNF639, ZNF655, ZNF664, ZNF708, ZNF791, ZNF84, ZNF91, ZRANB1, ZRSR2 (PMID 24086573)

K 7174 results in decreased expression of mRNA:
- AADAT, ABHD10, ABHD14A, ABT1, ACAA1, ACAA2, ACAT2, ACD, ACSF2, ACSL4, ACSS1, ACTA2, ACTB, ACTN4, ACY1, ADH5, ADK, ADRA2C, AFP, AGBL5, AGK, AGMAT, AGT, AGTRAP, AIFM1, AK2, AK4, AKT1, ALAD, ALB, ALDH18A1, ALDH1A1, ALDH1B1, ALDH6A1, ALDH7A1, ALDOA, ALDOC, ALG14, ALKBH2, AMZ2, ANG, ANKRD16, ANKRD39, ANP32A, ANP32E, ANPEP, ANXA2, ANXA4, ANXA6, AP1M1, AP1M2, AP1S1, APOA1, APOA4, APOC2, APOC3, APOH, ARF1, ARHGAP18, ARL2, ARL4D, ARLN, ARSG, ARSL, AS3MT, ASB8, ASCC1, ASF1B, ASGR1, ASGR2, ASH2L, ASRGL1, ATAD2, ATIC, ATOX1, ATP5F1A, ATP5F1B, ATP5F1D, ATP5F1E, ATP5IF1, ATP5MC1, ATP5MC3, ATP5ME, ATP5MF, ATP5MJ, ATP5PB, ATP5PO, ATXN10, AURKA, AURKB, B4GALT2, BAMBI, BANF1, BARD1, BATF, BAX, BCKDHB, BCL7C, BIRC5, BLOC1S1, BMP4, BOLA3, BRCC3, BRI3BP, BST2, BUB1B, C17orf58, C1orf115, C1orf53, C1QBP, C2orf15, C4BPA, C4BPB, C8B, CA5A, CALM2, CASP6, CAT, CBX1, CBX3, CBY1, CCDC124, CCDC167, TACO1, CCDC51, COA3, CCDC69, CCDC86, CCNA2, CCNB1, CCNB2, CCND1, CCNE1, CCT5, CD320, CD68, CDC123, CDC20, CDC26, CDC45, CDC6, CDCA3, CDCA4, CDCA5, CDCA7, CDCA8, CDK1, CDK2, CDK2AP1, CDK4 (PMID 24086573)
- CDK6, CDKN3, CEACAM1, CEBPA, CENPM, CENPV, CENPW, CENPX, CETN2, CFD, CFI, CGREF1, CHAC2, CHAF1A, CHAF1B, CHCHD1, CHD1L, CHDH, CHEK2, CHID1, CHLSN, CHMP1A, CHMP2A, CHN2, CHPT1, CHST13, CIAO2A, CIAPIN1, CISD1, CKAP2, CKB, CKLF, CLN3, CLPP, CLSPN, CMBL, CNP, CNPY3, COA6, COL8A2, COMMD4, COMMD9, COMT, COPS7A, COPZ1, COQ8A, CORT, COX14, COX15, COX16, COX17, COX6B1, COX7B, COX7C, COX8A, CPN2, CPNE1, CPOX, CPS1, CPSF4, CPT2, CRELD2, CRIP1, CRISP1, CRLF1, CRLS1, CSE1L, CSK, CSRP1, CST3, CSTB, CSTF2, CTDSPL, CTSC, CTSH, CUTA, CUTC, CXXC5, CYB5A, CYB5B, CYC1, CYREN, DAG1, DARS1, DARS2, DBI, DBNL, DCK, DCLRE1A, DCPH1, DCPS, DCTPP1, DDB2, DDC, DDX39A, DDX6, DECR1, DECR2, DEK, DGAT1, DGAT2, DHFR, DHODH, DHRS11, DHX40, DIO1, DKK4, DLAT, DMAC1, DNMT1, DNMT3A, DNPH1, DPEP1, DPM3, DPP4, DQX1, DTYMK, DUS1L, DUSP9, DUT, DYNC2I2, DYNLL1, EBP, EBPL, ECH1, ECHDC1, ECHS1, ECI2, EED, EEF1AKMT1, EEF1B2, EI24, EIF1AX, EIF2B1, EIF3B, EIF4E2, EIF5A, ELAVL1, ELOVL2, ELP1, ELP5, EME1, ENC1, ENO1, ENO3, ENOPH1, ENPP3, ENTREP3, EPHX2, ERGIC1 (PMID 24086573)
- ERH, ESD, ETV4, EVA1A, EXOSC2, EXOSC3, EXOSC4, EXOSC5, F11, F12, FAAP20, FABP1, FABP5, FADS2, FAM162A, FAM174C, FAM3B, SACK1D, FARP1, FARSA, FBL, FCGRT, FDXR, FEN1, FGA, FGB, FGG, FITM2, FKBP11, FKBP1A, FKBP4, FKBP7, FMC1, FOXRED1, FTCD, FUNDC1, FZD4, GADD45GIP1, GALK1, GAMT, GAPDH, GATB, GCAT, GCHFR, GDPD3, GEMIN5, GEMIN6, GGH, GINS2, GINS4, GJB1, GLDC, GLRX5, GLT8D1, GLUD1, GLUD2, GLYCTK, GMNN, GOLGA2P5, GON7, GOT2, GPC3, GPD1, GPER1, GPHA2, GPI, GPR160, GPX2, GPX3, GRHPR, GRPEL1, GRWD1, GSN, GSTA1, GSTA2, GSTA4, GSTM3, GSTO2, GSTT1, GTF2H5, GTF3A, GTF3C2, GTSE1, H2AZ1, H4C9, HACD3, HADH, HAMP, HAT1, HAUS1, HCFC1R1, HDGF, HELLS, HES6, HEXIM2, HHEX, HMGB1, HMGB2, HMGN3, HNF1A, HNMT, HNRNPA2B1, HNRNPC, HNRNPD, HNRNPDL, HNRNPL, HNRNPM, HNRNPR, HOXB3, HP, HRAS, HSBP1, HSD17B10, HSD17B7, HSD3B7, HSP90AA1, HSP90AB1, HSPA14, HSPB1, HSPB7, HSPBP1, HYAL2, ICAM3, ICAM5, IDH1, IDH2, IDH3B, IFI30, IFI35, IFITM1, IFT25, IGF2, IGF2BP1, IGSF1, IL17RB, IMMP1L, IMP3, IMPA2, IQGAP2, ITGB2, IVD, JPT1, JPT2, KAT2A, KDM1A, KDM2B, KIAA2013, KIF11, KIF20A, KIF22 (PMID 24086573)
- KIF2C, KIFC1, KNTC1, KRT10-AS1, KYAT1, LALBA, LAMA5, LAMTOR2, LAMTOR4, LANCL1, LAP3, LAS1L, LCAT, LDHA, LGALS2, LGALS3BP, LIG1, LIME1, LINC03040, LMNB1, LMNB2, LOX, LPAR6, LPCAT3, LRG1, LRP3, LRR1, LRRC61, LSM3, LSM4, LSM6, LSM7, LY9, LYPLA2, LYZ, MAD2L1, MAIP1, MALSU1, MAP4K4, MARCKSL1, MARS2, MASP2, MAST1, MAT1A, MCEE, MCM2, MCM4, MCM5, MCM6, MCM7, MDH1, MEIS2, METAP2, METRN, NTMT1, METTL17, METTL26, METTL27, MGST2, MICOS10, MICOS13, MIF, MIPEP, MORN2, MPC1, MPC2, MPHOSPH10, MRAP, MRPL11, MRPL12, MRPL13, MRPL14, MRPL16, MRPL17, MRPL18, MRPL19, MRPL20, MRPL23, MRPL24, MRPL27, MRPL28, MRPL3, MRPL34, MRPL35, MRPL39, MRPL40, MRPL41, MRPL42, MRPL49, MRPL50, MRPL51, MRPL57, MRPS12, MRPS14, MRPS18C, MRPS2, MRPS24, MRPS26, MRPS28, MRPS33, MRPS34, MRPS7, MRTO4, MSH2, MSH6, MSRA, MSRB1, MT1A, MT1B, MT1F, MT2A, MTAP, MTFR2, MTHFD1, MTTP, MTX1, MVB12B, MVK, MYO5C, NAA38, NAAA, NASP, NAT10, NAT14, NCAPD2, NCAPD3, NCAPG, NCAPG2, MT-ND3, NDRG1, NDUFA1, NDUFA11, NDUFA2, NDUFA3, NDUFA7, NDUFA8, NDUFA9, NDUFAB1, NDUFAF5, NDUFAF8, NDUFB1, NDUFB10, NDUFB6, NDUFB7, NDUFB8, NDUFC1, NDUFS3, NDUFS5, NDUFS8, NDUFV2 (PMID 24086573)
- NEDD9, NEIL2, NEK6, NET1, NHERF1, NIP7, NIPSNAP1, NME1-NME2, NME3, NME4, NMRAL1, NMT1, NHP2, PNP, NPM1, NR1H4, NREP, NRM, NSDHL, NSF, NT5DC2, NTHL1, NUDT1, NUDT16L1, NUDT4, NUDT8, NUP155, NUP188, NUP210, NUP85, NUP93, NUSAP1, NUTF2, OAF, OBSL1, OIP5, ONECUT1, ORM2, PA2G4, PACSIN3, PAFAH1B3, PAGR1, PAH, PAICS, PAPSS1, PAQR8, PARP1, PARP2, PAXX, PBK, PCLAF, PCNA, PCSK9, PCYT2, PDGFRL, PDIA4, PDIA6, PEBP1, PECR, PEG10, PEG3, PEMT, PEX10, PFKFB3, PFKFB4, PFN1, PGC, PGK1, PGM1, PGM2, PHB1, PHYHIPL, PIK3R1, PIPOX, PITX1, PKM, PKP3, PLAGL2, PLLP, PLOD1, PLPP3, PLS3, PNPLA3, POLD2, POLE2, POLE3, POLR2E, POLR2F, POLR2G, POLR2I, POLR2L, POLR3H, POLR3K, POMGNT2, PON3, POP4, POP5, POP7, PPA2, PPIA, PPIH, PPIL1, PPP1R14B, PPP1R16A, PPT1, PRADC1, PRC1, PRDX1, PRDX2, PRELID1, PRELID2, PRIM1, PRIM2, PRODH2, PRPF19, PRPF6, PRPS1, PRPS2, PRUNE1, PRXL2A, PSMA2, PSMA4, PSMA6, PSMB2, PSMB3, PSMB5, PSMB8, PSME2, PSMG1, PSRC1, PTDSS1, PTMA, PXMP2, QDPR, QNG1, QPRT, RAB11FIP3, RAB17, RAB42, RAB4A, RAB5C, RAD51, RAD51AP1, RAD51C, RAN, RARRES2, RBBP4, RBP1, RCC1L, REEP6 (PMID 24086573)
- REPIN1, RFC2, RFC3, RFC4, RFC5, RFWD3, RGN, RHBG, RHOT2, RIDA, RILPL2, RITA1, RMI2, RNASE4, RNASEH2A, RNASET2, RNF128, RNF144A, ROMO1, RPA1, RPA2, RPIA, RPL26L1, RPL36AL, RPP30, RPS15P5, RPS19BP1, RPS2, RPS26P6, RPS27A, RPS29, RPS7, RRM1, RRM2, RRP7A, RTN4IP1, RUVBL1, RUVBL2, RWDD1, SAA4, SAAL1, SAC3D1, SAMM50, SARDH, SCARB1, SCD, SCLY, SCO1, SCP2, SCRN2, SDC1, SDC2, SDF2L1, SDHA, SDHAF3, SDHC, SDHD, SELENBP1, SELENOP, SELENOW, SEM1, SEMA4G, SEPHS1, SEPTIN9, SERPINA10, SERPINA5, SERPINA6, SERPIND1, SERPINF2, SESN1, SF3B5, SGK2, SHCBP1, SHMT1, SIVA1, SIX1, SKIC8, SLC11A2, SLC13A5, SLC25A1, SLC25A10, SLC25A11, SLC25A19, SLC25A33, SLC27A5, SLC29A4, SLC2A3, SLC2A4RG, SLC2A9, SLC33A2, SLC37A4, SLC38A5, SLC5A6, SLC61A1, SLC7A5, SLCO4A1, SLIRP, SMARCD2, SMYD3, SNORC, SNRNP25, SNRNP40, SNRPC, SNRPD1, SNRPD2, SNRPD3, SNRPF, SNUPN, SNX10, SNX17, SOD1, SORD, SP5, SPARC, SPC25, SPCS1, SPR, SRD5A3, SRM, SRSF3, SRSF7, SRSF9, SS18L2, ST6GAL1, STARD10, STARD7, STAT5A, STEAP3, STMN1, STOML2, STRADB, STX10, SUB1, SUCLG1, SULT2A1, SUMO3, SUPT16H, SUV39H2, SVIP, SYNCRIP, SYNE4, SZRD1, TACC3, TAF11, TAF9B, TAFA5, TBX5, TCEA3, TCEAL8, TECR (PMID 24086573)
- TEDC2, TESC, TEX264, TF, TFB1M, TFDP1, TGFBR3, THAP11, THEM6, THOC3, ALYREF, THOC6, THYN1, TIMM13, TIMM21, TIMM23, TIMM8B, TIMP3, TK1, TKFC, TLE5, TM7SF2, TM7SF3, TMA7, TMBIM4, TMCC1, TMEM106C, TMEM126A, TMEM135, TMEM141, TMEM14A, TMEM160, TMEM203, TMEM205, TMEM258, TMEM37, TMEM45A, TMEM52, TMEM74B, TMEM97, TMEM98, TMPO, TMT1A, TMX1, TNFSF10, TOE1, TOMM22, TOMM40, TOMM5, TOMM6, TOP2A, TPGS2, TPI1, TPM3, TPX2, TRA2B, TRAPPC2L, TRIAP1, TRIM14, TRIP13, TRMU, TSPAN6, TTC1, TTC39C, TTR, TTYH3, TUBA1B, TUBA1C, TUBB, TUBB4B, TUBG1, TXN2, TXNDC17, TYMS, TYMSOS, UBAC1, UBE2C, UBE2L3, UBE2L6, UBE2N, UBE2NL, UBE2T, UBL5, UBL7, UBR7, UCHL5, UGT2A3, UHRF1, UMPS, UNG, UPF1, UQCC3, UQCR10, UQCRC1, UQCRC2, UQCRH, UQCRQ, UROD, VDAC3, VIL1, VKORC1, VMA22, VOPP1, VWA1, VWCE, WDCP, WDR18, WDR77, WDR83OS, WWP2, XYLB, YBX1, YDJC, YWHAQ, ZBED1, ZBED3, ZBTB7A, ZFTRAF1, ZFYVE21, ZMAT5, ZNF207, ZNF576, ZNF689, ZNHIT1, ZNRF3, ZSCAN5C, ZWINT (PMID 24086573)
